Organism: Homo sapiens

Ligands in cell-cell communication lists:
- Delta-like 1 (DLL1): listed by Kirouac 2010
- Delta-like 3 (DLL2): listed by Kirouac 2010
- Jagged 1 (JAG1): listed by Kirouac 2010
- Jagged 2 (JAG2): listed by Kirouac 2010

Receptor: NOTCH 1-4